Regulon: Cobalamin regulon
Species: Caulobacter sp. K31
Database: RegPrecise 3
Biological process: Cobalamin biosynthesis
Effector: Adenosylcobalamin
Regulator family: RF00174
Regulog: Cobalamin - Caulobacterales
Regulator type: RNA regulatory element
Size: 9 genes in 1 operons
Method: comparative genomics reconstruction; positions are relative to the first gene's start codon

Regulated operons:
- btuB-cobD-btuR-btuF-btuC-btuD-cbiB-cobT-cobS. Element: GTGCAGCTCTCGCGA... at -309 (score 109.8). Genes: btuB (Caul_2735): Outer membrane vitamin B12 receptor BtuB; cobD (Caul_2736): L-threonine 3-O-phosphate decarboxylase (EC 4.1.1.81); btuR (Caul_2737): Cob(I)alamin adenosyltransferase (EC 2.5.1.17); btuF (Caul_2738): Vitamin B12 ABC transporter, B12-binding component BtuF; btuC (Caul_2739): Vitamin B12 ABC transporter, permease component BtuC; btuD (Caul_2740): Vitamin B12 ABC transporter, ATPase component BtuD; cbiB (Caul_2741): Adenosylcobinamide-phosphate synthase; cobT (Caul_2742): Nicotinate-nucleotide--dimethylbenzimidazole phosphoribosyltransferase (EC 2.4.2.21); cobS (Caul_2743): cobalamin 5'-phosphate synthase.
